Organism: Synechococcus sp. (strain RCC307)

Member: Elongation factor P, gene efp (SynRCC307_0031), UniProt A5GPX5
  Location: Cytoplasm
  Function: Involved in peptide bond synthesis. Stimulates efficient translation and peptide-bond synthesis on native or reconstituted 70S ribosomes in vitro. Probably functions indirectly by altering the affinity of the ribosome for aminoacyl-tRNA, thus increasing their reactivity as acceptors for peptidyl transferase.
  Evidence for the pathway: by sequence model

Pathway: polypeptide chain elongation (protein biosynthesis) in Synechococcus sp. (strain RCC307).
